BHLHE22 (basic helix-loop-helix family, member e22)
Signalling relations curated in SPIKE. Organism: Homo sapiens.

Interacts with: COPB1 (IP) [PMID 16713569]